dihydroorotate dehydrogenase (NAD+) catalytic subunit
KEGG ortholog K17828
Symbol: pyrDI
EC: 1.3.1.14

## Reactions catalysed
  (S)-Dihydroorotate + NAD+ <=> Orotate + H+ + NADH (R01869)

## Pathways
  Pyrimidine metabolism (map00240)
  Metabolic pathways (map01100)
  Biosynthesis of cofactors (map01240)

## Modules
  De novo pyrimidine biosynthesis, glutamine (+ PRPP) => UMP (M00051)

## Functional classification
  Enzymes > 1. Oxidoreductases > 1.3  Acting on the CH-CH group of donors > 1.3.1  With NAD+ or NADP+ as acceptor > 1.3.1.14  dihydroorotate dehydrogenase (NAD+)

## Genes in model organisms
  Bacillus subtilis subsp. subtilis 168: pyrD

## Cross-references
  GO: 0004589

## References
  Nielsen FS et al. The B form of dihydroorotate dehydrogenase from Lactococcus lactis consists of two different subunits, encoded by the pyrDb and pyrK genes, and contains FMN, FAD, and [FeS] redox centers. J Biol Chem 271:29359-65 (1996) PMID:8910599
  Kahler AE et al. Biochemical characterization of the heteromeric Bacillus subtilis dihydroorotate dehydrogenase and its isolated subunits. Arch Biochem Biophys 371:191-201 (1999) doi:10.1006/abbi.1999.1455
  Marcinkeviciene J et al. Dihydroorotate dehydrogenase B of Enterococcus faecalis. Characterization and insights into chemical mechanism. Biochemistry 38:13129-37 (1999) doi:10.1021/bi990674q
